Regulon: KdgR regulon
Organism: Bacteroides thetaiotaomicron VPI-5482
Source: RegPrecise 3
Regulator type: Transcription factor
Regulation mode: repressor
Size: 10 genes in 4 operons
Method: comparative genomics reconstruction; positions are relative to the first gene's start codon
Biological process: Glucuronate utilization; Galacturonate utilization
Effector: 2-keto-3-deoxygluconate
Regulator family: LacI
Regulator locus tag: BT0487
Regulog: KdgR - Bacteroidaceae

Regulated operons:
Operon kdgK-kdgA
  Sites: TATGTGCTCGCACACAAT at -228 (score 5.6); TTTGTGCCCGCACACGAA at -146 (score 5.9)
  kdgK (BT0488): 2-dehydro-3-deoxygluconate kinase (EC 2.7.1.45)
  kdgA (BT0489): 2-dehydro-3-deoxyphosphogluconate aldolase (EC 4.1.2.14)
Operon kduI1-kduD-BT3233
  Site: ATCGTGTACGTAAACGAT at -66 (score 4.8)
  kduI1 (BT3231): 4-deoxy-L-threo-5-hexosulose-uronate ketol-isomerase (EC 5.3.1.17)
  kduD (BT3232): 2-deoxy-D-gluconate 3-dehydrogenase (EC 1.1.1.125)
  BT3233: putative secreted glycosyl hydrolase
Operon sgcC-kduI2-hexT
  Sites: TTCGTGCACGGAAACGAC at -194 (score 4.5); TTTGTGCACGTAAACGTC at -172 (score 4.2)
  sgcC (BT4107): putative phosphotransferase enzyme II, C component
  kduI2 (BT4106): 4-deoxy-L-threo-5-hexosulose-uronate ketol-isomerase (EC 5.3.1.17)
  hexT (BT4105): Hexuronate transporter
Operon kdgR-uxaA
  Sites: TTCGTGTGCGGGCACAAA at -124 (score 5.9); ATTGTGTGCGAGCACATA at -42 (score 5.6)
  kdgR (BT0487): Predicted transcriptional regulator for altronate catabolism, LacI family
  uxaA (BT0486): Altronate hydrolase (EC 4.2.1.7)
